# SERK1, somatic embryogenesis receptor kinase 1 (Arabidopsis thaliana)

Lipid-related gene in the LIPID MAPS Proteome Database (LMP011292). Gene ID 843513. UniProt Q94AG2.

Synonyms: ATSERK1; F14O23.21; F14O23_21; SERK1; somatic embryogenesis receptor-like kinase 1; SOMATIC EMBRYOGENESIS RECEPTOR-LIKE KINASE 1
EC Number: 2.7.10.1
Summary: Plasma membrane LRR receptor-like serine threonine kinase expressed during embryogenesis in locules until stage 6 anthers, with higher expression in the tapetal cell layer. SERK1 and SERK2 receptor kinases function redundantly as an important control point for sporophytic development controlling male gametophyte production. later
GO function: ATP binding (IEA); identical protein binding (IPI); receptor serine/threonine kinase binding (IPI); transmembrane receptor protein serine/threonine kinase activity (IDA); transmembrane receptor protein tyrosine kinase activity (IEA)
GO process: Golgi organization (IGI); brassinosteroid mediated signaling pathway (IMP); embryo development ending in seed dormancy (IMP); floral organ abscission (IGI); microsporogenesis (IMP); pollen maturation (IMP); protein autophosphorylation (TAS); protein phosphorylation (IDA); transmembrane receptor protein serine/threonine kinase signaling pathway (IDA)
GO component: endoplasmic reticulum (IEA); integral component of membrane (IEA); plasma membrane (IDA); protein complex (IPI)
Domains: Concanavalin A-like lectin/glucanase domain; Leucine rich repeat 4; Leucine-rich repeat; Leucine-rich repeat-containing N-terminal, type 2; Protein kinase domain; Protein kinase, ATP binding site; Protein kinase-like domain; Serine/threonine-protein kinase, active site